Diethanolamine (cpd04149) in ModelSEED biochemistry

formula C4H12NO2, charge 1, mass 106.0; SMILES OCC[NH2+]CCO; InChIKey ZBCBWPMODOFKDW-UHFFFAOYSA-O

Synonyms: 2,2'-iminodiethanol; N,N-di(hydroxyethyl)amine; H2dea; bis-(2-hydroxy-ethyl)-amine; diolamine

KEGG C06772; MetaCyc CPD-25876

Formed in:
- Acetaldehyde + Aminoethanol => Diethanolamine (rxn03682, EC 4.3.3.-)
- Trolamine <=> Acetaldehyde + Diethanolamine (rxn03683, EC 4.3.3.-)